Relations of Homo sapiens RPSAP61 in Comparative Toxicogenomics Database, through Pathway Commons

RPSAP61 is affected by bisphenol F [PMID 33476716]; chloropicrin [PMID 26352163].